Reaction catalysed:
- (indol-3-yl)acetate + NADH + O2 + H(+) = 2-hydroxy-(1H-indol-3-yl)acetate + NAD(+) + H2O
Rhea reactions: (indol-3-yl)acetate + NADH + O2 + H(+) = 2-hydroxy-(1H-indol-3-yl)acetate + NAD(+) + H2O (RHEA:41211)

Swiss-Prot proteins (2 in 2 organisms):
- Acinetobacter baumannii (strain ATCC 19606 / DSM 30007 / JCM 6841 / CCUG 19606 / CIP 70.34 / NBRC 109757 / NCIMB 12457 / NCTC 12156 / 81): iacA (D0C6T7)
- Pseudomonas putida (Arthrobacter siderocapsulatus): iacA (B0FXI0)

This is EC 1.14.13.235, indole-3-acetate monooxygenase.
Class: Oxidoreductases (EC 1.-.-.-) > Acting on paired donors, with incorporation or reduction of molecular oxygen. The oxygen incorporated need not be derived from O2 (EC 1.14.-.-) > With NADH or NADPH as one donor, and incorporation of one atom of oxygen (EC 1.14.13.-)
Comments:
- The enzyme, characterized from Pseudomonas putida strains, catalyzes the first step in a pathway for degradation of the plant hormone indole-3-acetate.
- When acting on indole, the enzyme forms indoxyl, which reacts spontaneously with oxygen to form the blue dye indigo.
